Possible Homo sapiens genes, matched automatically to the figure's text: NAGLU, SCN7A, NBAS, DHX9, ATP8A2, WDTC1

Caption: Proposed pathway for the biosynthesis and export of mycobacterial galactan. Polymerization proceeds in a series of Steps 1–4 by the action of the respective membrane bound WecA or cytosolic WbbL, GlfT1 and GlfT2. Transport of galactan (Step 5) through the membrane takes place while lipid/C50-P-bound at the fully or partially polymerized state. NAG, N-acetylglucosamine; Rha, rhamnose; Gf, galactofuranose).
Paper: Investigation of ABC transporter from mycobacterial arabinogalactan biosynthetic cluster. Petronela Dianišková, et al. Gen Physiol Biophys. ;30(3):239-250. PMC5464730, F6
Pathway figure: Proposed pathway for the biosynthesis and export of mycobacterial galactan
